Serine Biosynthesis in Methanococcus maripaludis
Subsystem of Richards2016 - Genome-scale metabolic reconstruction of Methanococcus maripaludis (iMR539) (BioModels BIOMD0000001099), a genome-scale metabolic model of Methanococcus maripaludis. It holds 3 reactions and 5 genes.

1. 3-Phospho-D-glycerate:NAD+ 2-oxidoreductase, EC 1.1.1.95
   NAD + 3-Phosphoglycerate <=> H+ + NADH + 3-Phosphonooxypyruvate  (cytosol)
   Genes: MMP1588 or MMP0870

2. 3-Phosphoserine:2-oxoglutarate aminotransferase, EC 2.6.1.52
   3-Phosphonooxypyruvate + L-Glutamate => 2-Oxoglutarate + phosphoserine  (cytosol)
   Genes: MMP0391

3. L-O-Phosphoserine phosphohydrolase, EC 3.1.3.3
   H2O + phosphoserine => H+ + Phosphate + L-Serine  (cytosol)
   Genes: MMP0542 or MMP0541